Protein phosphatase Slingshot homolog 1 (gene SSH1, UniProt Q8WYL5, HMDBP08956, locus 12q24.11); also called SSH-1L, SSH-like protein 1, hSSH-1L

Organism: Homo sapiens
Type: enzyme
EC: 3.1.3.16, 3.1.3.48
Location: Cytoplasm; cytoskeleton; Cell projection; Cleavage furrow; lamellipodium; Midbody
General function: Involved in phosphatase activity
Specific function: Protein phosphatase which regulates actin filament dynamics. Dephosphorylates and activates the actin binding/depolymerizing factor cofilin, which subsequently binds to actin filaments and stimulates their disassembly. Inhibitory phosphorylation of cofilin is mediated by LIMK1, which may also be dephosphorylated and inactivated by this protein.
Domains: DSPc (PF00782), DEK_C (PF08766)

Reactions
Protein tyrosine phosphate + Water = protein tyrosine + Phosphate (experimental data)
A phosphoprotein + Water = a protein + Phosphate (experimental data)

Pathways
Regulation of actin cytoskeleton (map04810)

Associated metabolites
Phosphate; Water

Gene Ontology
Biological process: cell morphogenesis; peptidyl-tyrosine dephosphorylation; regulation of axonogenesis; actin cytoskeleton organization; cellular response to ATP; regulation of actin polymerization or depolymerization; regulation of cellular protein metabolic process; regulation of lamellipodium assembly
Cellular component: plasma membrane; cytoplasm; cytoskeleton; midbody; lamellipodium; cleavage furrow
Function: catalytic activity; hydrolase activity, acting on ester bonds; phosphoprotein phosphatase activity; protein tyrosine phosphatase activity; phosphatase activity; phosphoric ester hydrolase activity; hydrolase activity; protein tyrosine/serine/threonine phosphatase activity
Molecular function: protein tyrosine phosphatase activity; DNA binding; protein tyrosine/serine/threonine phosphatase activity; actin binding
Process: dephosphorylation; metabolic process; cellular metabolic process; phosphorus metabolic process; phosphate metabolic process; protein amino acid dephosphorylation

References
PMID 14702039, PMID 15489334, PMID 15302935, PMID 19413330, PMID 10718198, PMID 15660133, PMID 11832213, PMID 12807904, PMID 16230460, PMID 15159416, PMID 15671020, PMID 14531860, PMID 12684437, PMID 15056216, PMID 14645219